EC 1.14.14.120: dammarenediol 12-hydroxylase (BRENDA)
Synonyms: CYP716A47, cytochrome P450-type protopanaxadiol synthase, D12H, dammarenediol 12-hydroxylase, EC 1.14.13.183, PPDS, PqD12H, protopanaxadiol synthase
BRENDA pathways: ginsenoside metabolism
MetaCyc pathways: ginsenosides biosynthesis

Dai, Z.; Liu, Y.; Zhang, X.; Shi, M.; Wang, B.; Wang, D.; Huang, L.; Zhang, X. Metabolic engineering of Saccharomyces cerevisiae for production of ginsenosides (2013), Metab. Eng., 20, 146-156.
Organisms: Panax ginseng
Natural substrates and products: dammarenediol-II + [reduced NADPH-hemoprotein reductase] + O2 -> protopanaxadiol + [oxidized NADPH-hemoprotein reductase] + H2O
Cloning: expressed in Saccharomyces cerevisiae strain BY4742
Names used: PPDS; protopanaxadiol synthase

Han, J.Y.; Kim, H.J.; Kwon, Y.S.; Choi, Y.E. The Cyt P450 enzyme CYP716A47 catalyzes the formation of protopanaxadiol from dammarenediol-II during ginsenoside biosynthesis in Panax ginseng (2011), Plant Cell Physiol., 52, 2062-2073.
Organisms: Panax ginseng
Protein: cultivar C.A. Meyer
Natural substrates and products: dammarenediol-II + [reduced NADPH-hemoprotein reductase] + O2 -> protopanaxadiol + [oxidized NADPH-hemoprotein reductase] + H2O
Expression: up-regulated (the gene is transcriptionally activated not only by methyl jasmonate treatment but also in transgenic ginseng that overexpresses squalene synthase and overproduces ginsenosides)
Source tissue: root
Cloning: expressed in Saccharomyces cerevisiae strain WAT21
Names used: CYP716A47; dammarenediol 12-hydroxylase; protopanaxadiol synthase

Han, J.Y.; Hwang, H.S.; Choi, S.W.; Kim, H.J.; Choi, Y.E. Cytochrome P450 CYP716A53v2 catalyzes the formation of protopanaxatriol from protopanaxadiol during ginsenoside biosynthesis in Panax ginseng (2012), Plant Cell Physiol., 53, 1535-1545.
Organisms: Panax ginseng
Protein: cultivar C.A. Meyer
Natural substrates and products: dammarenediol-II + [reduced NADPH-hemoprotein reductase] + O2 -> protopanaxadiol + [oxidized NADPH-hemoprotein reductase] + H2O (hydroxylation of dammarenediol-II at the C-12 position)
Expression: up-regulated (methyl jasmonate treatment results in accumulation of mRNA in adventitious roots)
Source tissue: leaf; plant; root
Names used: CYP716A47; protopanaxadiol synthase

Sun, Y.; Zhao, S.; Liang, Y.; le, W.; Cao, H. Regulation and differential expression of protopanaxadiol synthase in Asian and American ginseng ginsenoside biosynthesis by RNA interferences (2013), Plant Growth Regul., 71, 207-217.
Organisms: Panax ginseng, Panax quinquefolius
Protein: K4K542 [Panax quinquefolius]
Natural substrates and products: dammarenediol-II + [reduced NADPH-hemoprotein reductase] + O2 -> protopanaxadiol + [oxidized NADPH-hemoprotein reductase] + H2O [Panax ginseng, Panax quinquefolius]
Source tissue: hairy root [Panax quinquefolius]
Subunits: x * 60000, calculated from amino acid sequence [Panax quinquefolius]
Molecular weight: 60000 Da (x * 60000, calculated from amino acid sequence) [Panax quinquefolius]
Cloning: expressed in Saccharomyces cerevisiae strain WAT21 [Panax quinquefolius]
Names used: CYP716A47 [Panax ginseng]; D12H [Panax quinquefolius]; protopanaxadiol synthase [Panax ginseng, Panax quinquefolius]

Zhao, F.; Bai, P.; Liu, T.; Li, D.; Zhang, X.; Lu, W.; Yuan, Y. Optimization of a cytochrome P450 oxidation system for enhancing protopanaxadiol production in Saccharomyces cerevisiae (2016), Biotechnol. Bioeng., 113, 1787-1795 .
Organisms: Panax ginseng
Protein: CYP716A47 (H2DH16)
Natural substrates and products: dammarenediol-II + [reduced NADPH-hemoprotein reductase] + O2 -> protopanaxadiol + [oxidized NADPH-hemoprotein reductase] + H2O
Cofactors: cytochrome P450; NADPH-hemoprotein reductase (A flavoprotein containing both FMN and FAD. This enzyme catalyses the transfer of electrons from NADPH, an obligatory two-electron donor, to microsomal P-450 monooxygenases, EC 1.14.14._)
Localisation: endoplasmic reticulum membrane (the enzyme contains a transmembrane domain)
Variants: to increase the low metabolic flux through PPDS and increase the productivity of protopanaxadiol production, enzyme PPDS is modified through transmembrane domain truncation and construction of self-sufficient PPDS-ATR1 fusion proteins. The fusion enzymes exhibit approximately 4.5fold increase in catalytic activity and 71.1% increase in protopanaxadiol production compared with PPDS and ATR1 co-expression. The engineered yeast carrying fusion protein effectively converts 96.8% of dammarenediol-II into protopanaxadiol, bioreactor in fed-batch fermentation. Construction of four fusion proteins named as PPDS-linker1-46tATR1, PPDSlinker2-46tATR1, PPDS-linker3-46tATR1, and PPDS-nolinker-46tATR1, respectively. In addition, 31tPPDS heme domain and 46tATR1 reductase domain are linked by polypeptide GSTSSGSG. Method optimization, overview. Evaluation of the oxidative stress in yeast cells induced by co-expression of PPDS and ATR1
pH optimum: 7.4 (assay at)
Temperature optimum: 30 °C (assay at)
Cloning: recombinant expression of wild-type and mutant fusion proteins in Saccharomyces cerevisiae strain W303-1a. coexpression of wild-type enzyme with dammarenediol-II synthase from Panax ginseng and a Arabidopsis thaliana NADPH-cytochrome P450 reductase (ATR1). The low metabolic flux through PPDS results in a low productivity of protopanaxadiol, but is increased with the fusion enzymes
Names used: cytochrome P450-type protopanaxadiol synthase; PPDS

Wang, L.; Zhao, S.J.; Cao, H.J.; Sun, Y. The isolation and characterization of dammarenediol synthase gene from Panax quinquefolius and its heterologous co-expression with cytochrome P450 gene PqD12H in yeast (2014), Funct. Integr. Genomics, 14, 545-557 .
Organisms: Panax quinquefolius
Protein: K4K542
Natural substrates and products: dammarenediol-II + [reduced NADPH-hemoprotein reductase] + O2 -> protopanaxadiol + [oxidized NADPH-hemoprotein reductase] + H2O
Cofactors: cytochrome P450; NADPH-hemoprotein reductase (A flavoprotein containing both FMN and FAD. This enzyme catalyses the transfer of electrons from NADPH, an obligatory two-electron donor, to microsomal P-450 monooxygenases, EC 1.14.14._)
Source tissue: hairy root
Cloning: gene PqD12H, expression of PqD12H in Saccharmoyces cerevisiae strain WAT21 from plasmid pAUR123-PqD12H, RT-PCR enzyme expression analysis, recombinant coexpression with dammarenediol synthase DS leads to increased accumulation of ginsenosides, i.e. protopanaxatriol protopanaxadiol. compared to control, both PqDS and PqD12H have higher accumulation of mRNA in the transgenic hairy roots and the increase ratio decreased slightly over culture time. Yeast with single recombinant vector pAUR123-PqD12H is unable to express protopanaxadiol without exogenous dammarenediol-II
Names used: PqD12H; protopanaxadiol synthase

Chun, J.H.; Adhikari, P.B.; Park, S.B.; Han, J.Y.; Choi, Y.E. Production of the dammarene sapogenin (protopanaxadiol) in transgenic tobacco plants and cultured cells by heterologous expression of PgDDS and CYP716A47 (2015), Plant Cell Rep., 34, 1551-1560 .
Organisms: Panax ginseng
Protein: CYP716A47 (H2DH16)
Natural substrates and products: dammarenediol-II + [reduced NADPH-hemoprotein reductase] + O2 -> protopanaxadiol + [oxidized NADPH-hemoprotein reductase] + H2O (hydroxylation of dammarenediol-II at C-12)
Cofactors: cytochrome P450; NADPH-hemoprotein reductase (A flavoprotein containing both FMN and FAD. This enzyme catalyses the transfer of electrons from NADPH, an obligatory two-electron donor, to microsomal P-450 monooxygenases, EC 1.14.14._)
Function: metabolism (the enzyme is part of the biosynthetic pathway for ginsenoside production in Panax ginseng, overview); physiological function (protopanaxadiol (PPD) is an aglycone of dammarene-type ginsenoside and has a wide range of pharmacological activities and high medicinal values. It is synthesized via the hydroxylation of dammarenediol-II (DD) by CYP716A47 enzyme)
Expression: auxin treatment, particularly 2,4-dichlorophenoxyacetic acid, strongly enhances the transcription of the HMG-Co reductase (HMGR) and squalene epoxidase genes and thus the production of dammarenediol-II and protopanaxadiol (PPD)
Localisation: endoplasmic reticulum
Source tissue: cell suspension culture; root
Cloning: gene CYP716A47, recombinant expression under control of 35S CaMV promoter in leaves of tobacco via Agrobacterium tumefaciens GV3101 transformation method, RT-PCR expression analysis
Names used: CYP716A47; PPDS; protopanaxadiol synthase